# 2-Oxo-4-hydroxy-5-aminovalerate
KEGG compound C05941

[Properties]
- Formula: C5H9NO4
- Exact mass: 147.0532
- Mol weight: 147.13

[Reactions]
- 1-Pyrroline-4-hydroxy-2-carboxylate + H2O <=> 2-Oxo-4-hydroxy-5-aminovalerate (R04446)
- 2-Oxo-4-hydroxy-5-aminovalerate <=> 2,5-Dioxopentanoate + Ammonia (R09253)

[Pathways]
- D-Amino acid metabolism (map00470)

[Cross-references]
- PubChem: 8226
- ChEBI: 1241
- NIKKAJI: J2.364.584J
